Candidate Homo sapiens genes, from OCR of the figure and alias matching: MIA2, WDTC1

Caption: Overview of the principal metabolic pathway for erythritol synthesis in Y. lipolytica. Function of the genes names of which are given in bold characters was verified experimentally in this or in the previous study []
Paper: Functional overexpression of genes involved in erythritol synthesis in the yeast Yarrowia lipolytica. Aleksandra M. Mirończuk, et al. Biotechnol Biofuels. 2017;10:77. PMC5366165, F1
Pathway figure: Overview of the principal metabolic pathway for erythritol synthesis in Y
